Possible Homo sapiens genes, matched automatically to the figure's text: TNF, CXCL8, BAD, BID, BAX, APAF1

Caption: A, Schematic diagram showing intra-cellular functions of the Bcl family of proteins. VEGF induces Bcl-2 expression via the VEGFR-2, PI3K/Akt signalling pathway. Pro-apoptotic proteins such as Bad and Bid heterodimerize with Bcl-2/Bcl-XL thus regulating their ability to inhibit activation of other pro-apoptotic proteins like Bax. Activation of Bax results in the release of cytochrome c from the mitochondrial outer membrane, which together with Apaf1, causes caspase activation. This induces cell apoptosis. Bcl-2 also acts as a pro-angiogenic signalling molecule, by activating the NF-κB signaling pathway, inducing expression of the pro-angiogenic chemokine, CXCL8. B, A partial model schematic diagram. Tumor cells produce VEGF under conditions of hypoxia, which binds to endothelial cells via cell surface receptors resulting in receptor dimerization and activation. This elicits a proliferative and chemotactic response from the endothelial cells. Further, this causes over-expression of the pro-survival protein Bcl-2, which in turn results in up-regulation of CXCL8 production by them. CXCL8 in turn induces cell proliferation and chemotaxis. The endothelial cells begin to aggregate and differentiate into microvessels, that eventually fuse with mouse vessels and become blood borne, resulting in oxygenation of the tumor.
Paper: Quantification of Endothelial Cell-Targeted Anti Bcl-2 Therapy and its Suppression of Tumor Growth and Vascularization. Harsh Vardhan Jain, et al. Mol Cancer Ther. ;8(10):2926-2936. PMC2776748, F1
Pathway figure: A, Schematic diagram showing intra-cellular functions of the Bcl family of proteins
